Coordination of macrophage-mediated signaling and muscle regeneration
Shared signaling systems in myeloid cell-mediated muscle regeneration. James G. Tidball, et al. Development. 2014 Mar 15;141(6):1184-1196. PMC3943178, F3

Coordination of macrophage-mediated signaling and muscle regeneration. Expression of TNFα and IFNγ is elevated during the proliferative stage of myogenesis during muscle regeneration and can contribute to coordinating the inflammatory and myogenic processes by activating macrophages to the M1 phenotype while increasing satellite cell proliferation and inhibiting differentiation. TNFα activation of NFκB in M1 macrophages can promote these effects by further activating TNFα and IFNγ expression in M1 macrophages. Additional positive feedback for M1 activation and satellite cell proliferation can occur through TNFα activation of activin A expression by muscle cells. Increased expression and release of activin A by muscle cells, which has an autocrine effect on muscle cells, inhibits differentiation and maintains muscle cells in the proliferative stage of myogenesis. The released activin A also promotes TNFα expression in macrophages through a SMAD2/3 signaling pathway, maintaining the M1 phenotype. Finally, hypoxia, which is secondary to vascular damage in the injured tissue, activates the expression of genes under the transcriptional control of HIF1α, which promotes the M1 phenotype in macrophages and drives the proliferation of satellite cells. However, TNFα signaling via p38 MAPK can promote the M2 macrophage phenotype, in contrast to the NFκB-mediated activation of the M1 phenotype. As the inflammatory response transitions to a milieu dominated by Th2 cytokines, IL-10 further promotes the M2 phenotype and deactivates M1 macrophages. IL-10 can also act directly on muscle cells through mechanisms that may promote regeneration. IL-4, a Th2 cytokine that is expressed by eosinophils and muscle cells in regenerative muscle, further increases M2 activation through signaling that may be mediated by Kruppel-like factor 4 (KLF4) or PPARγ signaling (; ; ; ). IL-4 can also drive muscle regeneration and growth by direct actions on muscle or by acting through FAPs.

Candidate Homo sapiens genes, from OCR of the figure and alias matching: TNF, IFNG, SMAD2, SMAD3, KLF4
